MNXR119817: sn-1 linoleoyl-lipid 6-desaturase

Reaction: a 1-linoleoyl 2-acyl-sn-glycerol 3-phosphate + 2 a reduced ferredoxin [iron-sulfur] cluster + O2 = a 1-gamma-linolenoyl 2-acyl-sn-glycerol 3-phosphate + 2 an oxidized ferredoxin [iron-sulfur] cluster + 2 H2O
Not balanced or not checked.
EC numbers: 1.14.19.46 (sn-1 linoleoyl-lipid 6-desaturase)

The same reaction in each source database:
- MetaCyc RXN-16069: a 1-linoleoyl 2-acyl-sn-glycerol 3-phosphate + dioxygen + 2 a reduced ferredoxin [iron-sulfur] cluster + 2 H+ => a 1-gamma-linolenoyl 2-acyl-sn-glycerol 3-phosphate + 2 H2O + 2 an oxidized ferredoxin [iron-sulfur] cluster
